Decreased spermatogenesis
Key event 1798, AOP-Wiki

Level of organisation: Organ
Upstream events: Decreased,  plasma 11-ketotestosterone level; Deposition of Ionizing Energy; Altered, Meiotic chromosome dynamics; Increase, DNA damage; Increase, Apoptosis
Downstream events: decreased, Fertility; Decrease of egg production and cummulative fecundity; Decrease, Reproduction; Decrease, Population growth rate; Decrease, Fecundity

Part of:
- Inhibition of 11β-hydroxylase leading to decresed population trajectory (AOP 349, as key event)
- Deposition of ionizing energy leads to population decline via impaired meiosis (AOP 396, as key event)
- Ionizing radiation leads to reduced reproduction in Eisenia fetida via reduced spermatogenesis and cocoon hatchability (AOP 444, as key event)